his-11 (WB:WBGene00001885)
Organism: Caenorhabditis elegans
Type: Gene Ontology causal activity model

Annotated activities:
- his-11 acts in innate immune response [PMID 16968778]
Other statements:
- his-11 (located in chromatin) [PMID 14697201]